Hypromellose acetate succinate (JP18/NF)
KEGG drug D08930

Efficacy:
  Pharmaceutic aid (coating agent)

Classification:
  Anatomical Therapeutic Chemical (ATC) classification > S SENSORY ORGANS > S01 OPHTHALMOLOGICALS > S01K SURGICAL AIDS > S01KA Viscoelastic substances > S01KA02 Hypromellose
  Drugs listed in the Japanese Pharmacopoeia > Chemicals

Comment:
  ATC code: S01KA02
  Chemical structure group: DG01148

Cross-references:
  CAS: 71138-97-1
  PubChem: 96025613
